# FLT3LG-FLT3-RAS-PI3K signaling pathway
KEGG network element N00218, Homo sapiens
Type: Reference

Definition:
FLT3LG -> FLT3 -> GRB2 -> SOS -> RAS -> PI3K -> PIP3 -> AKT -> MTOR

Steps:
Step 1: FLT3LG activates FLT3.
Step 2: FLT3 activates GRB2.
Step 3: GRB2 activates SOS (SOS1, SOS2).
Step 4: SOS activates RAS (HRAS, KRAS, NRAS).
Step 5: RAS activates PI3K (PIK3CA, PIK3CB, PIK3CD).
Step 6: PI3K leads to PIP3 (Phosphatidylinositol-3, 4, 5-trisphosphate).
Step 7: PIP3 activates AKT (AKT1, AKT2, AKT3).
Step 8: AKT activates MTOR.

Metabolites:
Phosphatidylinositol-3,4,5-trisphosphate (C05981)

Genes:
FLT3LG; fms related tyrosine kinase 3 ligand (GeneID 2323)
FLT3; fms related tyrosine kinase 3 (GeneID 2322)
GRB2; growth factor receptor bound protein 2 (GeneID 2885)
SOS1; SOS Ras/Rac guanine nucleotide exchange factor 1 (GeneID 6654)
SOS2; SOS Ras/Rho guanine nucleotide exchange factor 2 (GeneID 6655)
HRAS; HRas proto-oncogene, GTPase (GeneID 3265)
KRAS; KRAS proto-oncogene, GTPase (GeneID 3845)
NRAS; NRAS proto-oncogene, GTPase (GeneID 4893)
PIK3CA; phosphatidylinositol-4,5-bisphosphate 3-kinase catalytic subunit alpha (GeneID 5290)
PIK3CB; phosphatidylinositol-4,5-bisphosphate 3-kinase catalytic subunit beta (GeneID 5291)
PIK3CD; phosphatidylinositol-4,5-bisphosphate 3-kinase catalytic subunit delta (GeneID 5293)
AKT1; AKT serine/threonine kinase 1 (GeneID 207)
AKT2; AKT serine/threonine kinase 2 (GeneID 208)
AKT3; AKT serine/threonine kinase 3 (GeneID 10000)
MTOR; mechanistic target of rapamycin (GeneID 2475)

Network maps:
Pancreatic cancer (nt06262)
Acute myeloid leukemia (nt06275)
PI3K signaling (cancer) (nt06214)

Pathways:
PI3K-Akt signaling pathway (hsa04151)

References:
Gocek E and Studzinski GP. The Potential of Vitamin D-Regulated Intracellular Signaling Pathways as Targets for Myeloid Leukemia Therapy. J Clin Med 4:504-34 (2015) doi:10.3390/jcm4040504
Sun C and Bernards R. Feedback and redundancy in receptor tyrosine kinase signaling: relevance to cancer therapies. Trends Biochem Sci 39:465-74 (2014) doi:10.1016/j.tibs.2014.08.010
